Organism: Homo sapiens
Category: Metabolic

## Summary
Metabolites of Paritaprevir are predicted with biotransformer.

## Proteins
Cytochrome P450 3A4 (CYP3A4, P08684)

## Compounds and other labels in the diagram
Liver

## References
PMID 35536252

Pathway: Paritaprevir Predicted Metabolism Pathway new (PW176114)